A KEGG ortholog group

## Functional classification
KEGG Orthology (KO) > Brite Hierarchies > Protein families: metabolism > Peptidases and inhibitors
Peptidases and inhibitors > Serine peptidases > Family S1: chymotrypsin family

The ortholog described above: transmembrane protease serine 7
KEGG ortholog K09638
Symbol: TMPRSS7
EC: 3.4.21.-

## Genes in model organisms
Homo sapiens (human): TMPRSS7
Mus musculus (house mouse): Tmprss7
Rattus norvegicus (rat): Tmprss7
Danio rerio (zebrafish): tmprss7

## References
Szabo R et al. Matriptase-3 is a novel phylogenetically preserved membrane-anchored serine protease with broad serpin reactivity. Biochem J 390:231-42 (2005) PMID:15853774
